Organism: Mesorhizobium japonicum (strain LMG 29417 / CECT 9101 / MAFF 303099) (Mesorhizobium loti (strain MAFF 303099))

Member: Cobyric acid synthase, gene cobQ (mll1198), UniProt Q98L33
  Function: Catalyzes amidations at positions B, D, E, and G on adenosylcobyrinic A,C-diamide. NH(2) groups are provided by glutamine, and one molecule of ATP is hydrogenolyzed for each amidation.
  Evidence for the pathway: by sequence model

Sub-pathway: cob(II)yrinate a,c-diamide from precorrin-2 (aerobic route)
Step 9 of 10: Hydrogenobyrinate a,c-diamide synthase, gene cobB (mlr1387), UniProt Q98KP1, EC 6.3.5.9
  hydrogenobyrinate + 2 L-glutamine + 2 ATP + 2 H2O = hydrogenobyrinate a,c-diamide + 2 L-glutamate + 2 ADP + 2 phosphate + 2 H(+) [RHEA:12544]
  Cofactors: Mg(2+)
  Function: Catalyzes the ATP-dependent amidation of the two carboxylate groups at positions a and c of hydrogenobyrinate, using either L-glutamine or ammonia as the nitrogen source.
  Evidence for the pathway: by sequence model

Sub-pathway: adenosylcobalamin from cob(II)yrinate a,c-diamide
Step 7 of 7: Adenosylcobinamide-GDP ribazoletransferase, gene cobS (mlr1388), UniProt Q98KP0, EC 2.7.8.26
  alpha-ribazole + adenosylcob(III)inamide-GDP = adenosylcob(III)alamin + GMP + H(+) [RHEA:16049]
  alpha-ribazole 5'-phosphate + adenosylcob(III)inamide-GDP = adenosylcob(III)alamin 5'-phosphate + GMP + H(+) [RHEA:23560]
  Cofactors: Mg(2+)
  Location: Cell inner membrane; Multi-pass membrane protein
  Evidence for the pathway: by sequence model

Pathway: adenosylcobalamin biosynthesis (cofactor biosynthesis) in Mesorhizobium japonicum (strain LMG 29417 / CECT 9101 / MAFF 303099) (Mesorhizobium loti (strain MAFF 303099)).
